Glycan: Rutin
KEGG glycan G00283
Also called: Rutinoside; Hesperidin; Mabioside; Nicotiflorin; Rutinose; (Glc)1 (LRha)1

[Properties]
* Mass: 326.3
* Composition: (Glc)1 (LRha)1
